Organism: Pseudomonas aeruginosa (strain LESB58)

Sub-pathway: N-carbamoylputrescine from agmatine
Step 1 of 1: Agmatine deiminase, gene aguA (PLES_02881), UniProt B7V2K4, EC 3.5.3.12
  agmatine + H2O = N-carbamoylputrescine + NH4(+) [RHEA:18037]
  Evidence for the pathway: by sequence model

Pathway: putrescine biosynthesis via agmatine pathway (amine and polyamine biosynthesis) in Pseudomonas aeruginosa (strain LESB58).
